# The Channel-forming Oxyopinin Peptide (Oxyopinin) Family (TC 1.C.68)

Transporter Classification Database family. Class 1: Channels/Pores; subclass 1.C: Pore-Forming Toxins (Proteins and Peptides). 2 transport systems.

1.C.68.1.1  Oxyopinin 1 (2a)SpidersOxyopinin 1 of Oxyopes kitabensis (P83248)
  Substrates: molecule
  Protein: P83248 - M-oxotoxin-Ot2a - Oxyopes takobius (Lynx spider) (Oxyopes foliiformis) - Secreted
  PMIDs: 11976325
  Pfam: PF08025

1.C.68.1.2  Oxyopinin-2c of 37 aas. Disrupts biological membranes, particularly those rich in phosphatidylcholine. Has antimicrobial activity against E.coli, B.subtilis and S.aureus, and hemolytic activity against sheep, pig and guinea pig red blood cells. Has insecticidal activity against S.frugiperda ovarian cells by opening non-selective ion channels. Enhances the insecticidal activity of spider venom neurotoxic peptides (Corzo et al. 2002).
  Example: Oxyopinin-2c of Oxyopes kitabensis [Spiders]
  Substrates: ion
  Protein: P83250 - M-oxotoxin-Ot2c - Oxyopes takobius (Lynx spider) (Oxyopes foliiformis) - Secreted